HK1: innate immunity interactions
Curated in InnateDB. Organism: Homo sapiens.

APP physically associates with HK1 (physical association). protein array, PMID 21832049